Regulon: NikR regulon
Species: Nitrosospira multiformis ATCC 25196
Database: RegPrecise 3
Biological process: Nickel homeostasis
Effector: Nickel ion, (Ni2+)
Regulator family: NikR
Regulator locus tag: Nmul_A1234
Regulog: NikR - Various betaproteobacteria
Regulator type: Transcription factor
Regulation mode: repressor
Size: 2 genes in 1 operons
Method: comparative genomics reconstruction; positions are relative to the first gene's start codon

Regulated operons:
- omp_Ni-nikR. Site: GTATTAC-(13)-TTCCTAC at -88 (score 6.4). Genes: omp_Ni (Nmul_A1233): Predicted outer membrane nickel transporter, TonB-dependent family; nikR (Nmul_A1234): Nickel responsive regulator NikR, CopG family.
